Casp3: innate immunity interactions
Curated in InnateDB. Organism: Mus musculus.

- Cleavage reaction involving CTNNB1 and Casp3 (cleavage; CTNNB1 as enzyme, Casp3 as enzyme target). protease assay, PMID 10481058
- Cleavage reaction involving Casp3 and Gzmb (protein cleavage; Gzmb as enzyme, Casp3 as enzyme target). protease assay, PMID 17116752; protease assay, lymphocyte, lymphoma cell line, PMID 15280543; protease assay, macrophage, ascites, PMID 15569669; protease assay, PMID 17179148; protease assay, macrophage, ascites, PMID 17283187; protease assay, mast cell, mastocytoma cell line, PMID 9480818; protease assay, PMID 9174624
- Cleavage reaction involving Casp3 and Gzmb (protein cleavage; Gzmb as enzyme, Casp3 as enzyme target; Gzmb dna). protease assay, PMID 17116752; protease assay, lymphocyte, lymphoma cell line, PMID 15280543; protease assay, macrophage, ascites, PMID 15569669; protease assay, PMID 17179148; protease assay, macrophage, ascites, PMID 17283187; protease assay, mast cell, mastocytoma cell line, PMID 9480818; protease assay, PMID 9174624
- Cleavage reaction involving Casp3 and Il1b (cleavage reaction; Casp3 as enzyme, Il1b as enzyme target; Il1b dna). protease assay, PMID 18725521
- Cleavage reaction involving GZMB and Casp3 (protein cleavage; GZMB as enzyme, Casp3 as enzyme target). protease assay, PMID 17116752; protease assay, PMID 17179148; protease assay, macrophage, ascites, PMID 17283187
- Cleavage reaction involving PSEN1 and Casp3 (cleavage; Casp3 as enzyme, PSEN1 as enzyme target). protease assay, PMID 10069390
- Cleavage reaction involving PSEN2 and Casp3 (cleavage; Casp3 as enzyme, PSEN2 as enzyme target). protease assay, PMID 10069390